Pathway: L-arginine biosynthesis
Organism: Pseudomonas syringae pv. syringae

Class: Amino-acid biosynthesis

Sub-pathway: N(2)-acetyl-L-ornithine from L-glutamate
Step 1 of 4: Amino-acid acetyltransferase, gene argA, UniProt P61919, EC 2.3.1.1
  L-glutamate + acetyl-CoA = N-acetyl-L-glutamate + CoA + H(+) [RHEA:24292]
  Location: Cytoplasm
